Left side:
- hexanoyl-CoA [hexanoyl-CoA(4−)]: CHEBI:62620; formula C27H42N7O17P3S, charge -4; SMILES CCCCCC(=O)SCCNC(=O)CCNC(=O)[C@H](O)C(C)(C)COP(=O)([O-])OP(=O)([O-])OC[C@H]1O[C@@H](n2cnc3c(N)ncnc32)[C@H](O)[C@@H]1OP(=O)([O-])[O-]
- FAD [FAD(3−)]: CHEBI:57692; formula C27H30N9O15P2, charge -3; SMILES Cc1cc2nc3c(=O)[n-]c(=O)nc-3n(C[C@H](O)[C@H](O)[C@H](O)COP(=O)([O-])OP(=O)([O-])OC[C@H]3O[C@@H](n4cnc5c(N)ncnc54)[C@H](O)[C@@H]3O)c2cc1C
- H(+) [hydron]: CHEBI:15378; formula H, charge 1; SMILES [H+]
Right side:
- (2E)-hexenoyl-CoA [trans-hex-2-enoyl-CoA(4−)]: CHEBI:62077; formula C27H40N7O17P3S, charge -4; SMILES CCC/C=C/C(=O)SCCNC(=O)CCNC(=O)[C@H](O)C(C)(C)COP(=O)([O-])OP(=O)([O-])OC[C@H]1O[C@@H](n2cnc3c(N)ncnc32)[C@H](O)[C@@H]1OP(=O)([O-])[O-]
- FADH2 [FADH2(2−)]: CHEBI:58307; formula C27H33N9O15P2, charge -2; SMILES Cc1cc2c(cc1C)N(C[C@H](O)[C@H](O)[C@H](O)COP(=O)([O-])OP(=O)([O-])OC[C@H]1O[C@@H](n3cnc4c(N)ncnc43)[C@H](O)[C@@H]1O)c1[nH]c(=O)[nH]c(=O)c1N2
Reaction SMILES (left to right): CCCCCC(=O)SCCNC(=O)CCNC(=O)[C@H](O)C(C)(C)COP(=O)([O-])OP(=O)([O-])OC[C@H]1O[C@@H](N2C=NC3=C2N=CN=C3N)[C@H](O)[C@@H]1OP(=O)([O-])[O-].CC1=CC2=C(C=C1C)N(C[C@H](O)[C@H](O)[C@H](O)COP(=O)([O-])OP(=O)([O-])OC[C@H]1O[C@@H](N3C=NC4=C3N=CN=C4N)[C@H](O)[C@@H]1O)C1=NC(=O)[N-]C(=O)C1=N2.[H+]>>CCC/C=C/C(=O)SCCNC(=O)CCNC(=O)[C@H](O)C(C)(C)COP(=O)([O-])OP(=O)([O-])OC[C@H]1O[C@@H](N2C=NC3=C2N=CN=C3N)[C@H](O)[C@@H]1OP(=O)([O-])[O-].CC1=CC2=C(C=C1C)N(C[C@H](O)[C@H](O)[C@H](O)COP(=O)([O-])OP(=O)([O-])OC[C@H]1O[C@@H](N3C=NC4=C3N=CN=C4N)[C@H](O)[C@@H]1O)C1=C(N2)C(=O)NC(=O)N1
Status: approved, chemically balanced.

These participants make up RHEA:31207: hexanoyl-CoA + FAD + H(+) = (2E)-hexenoyl-CoA + FADH2
Cross-references: Reactome R-HSA-77327.4; KEGG R04751
